One subsystem of iECABU_c1320, a genome-scale metabolic model of Escherichia coli ABU 83972: 16 reactions and 15 genes.

- (R)-2,3-Dihydroxy-3-methylbutanoate → 3-Methyl-2-oxobutanoate + H2O in the cytosol. Dihydroxy-acid dehydratase (2,3-dihydroxy-3-methylbutanoate) (EC 4.2.1.9), encoded by ilvD. Rhea 24810, 24811; KEGG R04441; MetaNetX MNXR97358.
- 3-Methyl-2-oxobutanoate + Acetyl-CoA + H2O → 3-Carboxy-3-hydroxy-4-methylpentanoate + CoA + H+ in the cytosol. 2-isopropylmalate synthase (EC 2.3.3.13), encoded by leuA. Rhea 21527, 21525; KEGG R01213; MetaNetX MNXR100879.
- 2-Isopropylmaleate + H2O ⇌ 3-Carboxy-3-hydroxy-4-methylpentanoate in the cytosol. 2-isopropylmalate hydratase (EC 4.2.1.33), encoded by leuD and leuC. Rhea 16293, 16295; KEGG R03968; MetaNetX MNXR100826.
- 2-Oxoglutarate + L-Valine ⇌ 3-Methyl-2-oxobutanoate + L-Glutamate in the cytosol. Valine transaminase (EC 2.6.1.42, 2.6.1.6), encoded by ilvE. Rhea 24813, 24816; KEGG R01214; MetaNetX MNXR96230.
- 3-Methyl-2-oxobutanoate + L-Alanine ⇌ Pyruvate + L-Valine in the cytosol. Valine-pyruvate aminotransferase (EC 2.6.1.66), encoded by avtA. Rhea 22915, 22914; KEGG R01215; MetaNetX MNXR105217.
- 2-Oxobutanoate + H+ + Pyruvate → (S)-2-Aceto-2-hydroxybutanoate + CO2 in the cytosol. 2-aceto-2-hydroxybutanoate synthase (EC 2.2.1.6), encoded by (ilvN and ilvB) or (ilvI and ilvH). Rhea 27657, 27655; KEGG R08648; MetaNetX MNXR95260.
- (S)-2-Aceto-2-hydroxybutanoate + H+ + NADPH ⇌ (R)-2,3-Dihydroxy-3-methylpentanoate + NADP+ in the cytosol. Ketol-acid reductoisomerase (2-Acetolactate) (EC 1.1.1.86), encoded by ilvC. Rhea 13496, 13494; MetaNetX MNXR100902.
- (R)-2,3-Dihydroxy-3-methylpentanoate → (S)-3-Methyl-2-oxopentanoate + H2O in the cytosol. Dihydroxy-acid dehydratase (2,3-dihydroxy-3-methylpentanoate) (EC 4.2.1.9), encoded by ilvD. Rhea 27694, 27696; KEGG R05070; MetaNetX MNXR97359.
- 2-Oxoglutarate + L-Isoleucine ⇌ (S)-3-Methyl-2-oxopentanoate + L-Glutamate in the cytosol. Isoleucine transaminase (EC 2.6.1.42), encoded by ilvE. Rhea 24803, 24802; KEGG R02199; MetaNetX MNXR96228.
- 4-Methyl-2-oxopentanoate + L-Glutamate → 2-Oxoglutarate + L-Leucine in the cytosol. Leucine transaminase (irreversible) (EC 2.6.1.42, 2.6.1.6, 2.6.1.67), encoded by ilvE or tyrB. Rhea 18323, 18324; KEGG R01090; MetaNetX MNXR96229.
- H+ + 2 Pyruvate → (S)-2-Acetolactate + CO2 in the cytosol. Acetolactate synthase (EC 2.2.1.6), encoded by (ilvN and ilvB) or (ilvI and ilvH). Rhea 25252, 25251; KEGG R00226; MetaNetX MNXR95271.
- (R)-2,3-Dihydroxy-3-methylbutanoate + NADP+ ⇌ (S)-2-Acetolactate + H+ + NADPH in the cytosol. Ketol-acid reductoisomerase (2,3-dihydroxy-3-methylbutanoate) (EC 1.1.1.86, 1.1.1.383), encoded by ilvC. Rhea 22070, 22068; KEGG R04439; MetaNetX MNXR97523.
- 3-Carboxy-2-hydroxy-4-methylpentanoate + NAD+ → 3-Carboxy-4-methyl-2-oxopentanoate + H+ + NADH in the cytosol. 3-isopropylmalate dehydrogenase (EC 1.1.1.85), encoded by leuB. Rhea 10894, 10893; KEGG R04426; MetaNetX MNXR100878.
- 3-Carboxy-4-methyl-2-oxopentanoate + H+ → 4-Methyl-2-oxopentanoate + CO2 in the cytosol. 2-Oxo-4-methyl-3-carboxypentanoate decarboxylation (EC 1.1.1.85), spontaneous (no gene). Rhea 25078, 25080; KEGG R01652; MetaNetX MNXR102180.
- 3-Carboxy-2-hydroxy-4-methylpentanoate ⇌ 2-Isopropylmaleate + H2O in the cytosol. 3-isopropylmalate dehydratase (EC 4.2.1.33), encoded by leuD and leuC. Rhea 10679, 10677; KEGG R04001; MetaNetX MNXR100827.
- L-Threonine → 2-Oxobutanoate + Ammonium in the cytosol. L-threonine deaminase (EC 4.3.1.19), encoded by tdcB or ilvA. Rhea 22108, 22111; KEGG R00996; MetaNetX MNXR104714.

Genes: ilvN, ilvB, ilvI, ilvH, ilvD, leuB, leuD, leuC, leuA, ilvC, ilvE, tyrB, avtA, tdcB, ilvA

Subsystem: Valine, Leucine, and Isoleucine Metabolism